Possible Homo sapiens genes, matched automatically to the figure's text: PAH, SRC, STAT3

Caption: Modulation of proliferation by crosstalk of miR-204 and miR-17/92 in smooth muscle cells. miR-204 stimulated proliferation through the Src-STAT3-NFAT signaling pathway by targeting SHP2. NFAT decreased the expression of the voltage-gated potassium channels, Kv1.5, to inhibit proliferation. Besides the NFAT signaling pathway, miR-204 also increased the BMPR2 signaling pathway through inhibition of IL-6, followed by down-regulation of STAT3. Arrows (→) represent up-regulation. Capped lines (┤) indicate inhibition. Abbreviation: interleukin-6 (IL-6), nuclear factor of activated T-cells (NFAT), Pulmonary artery hypertension (PAH), signal transducer and activator of transcription 3 (STAT3).
Paper: Role of microRNAs in Vascular Remodeling. Y.-C. Fang, et al. Curr Mol Med. 2015 Sep;15(8):684-696. PMC5384354, Fig. (9)
Pathway figure: Proliferation by crosstalk of miR-204 and miR-17/92 in smooth muscle cells
